A compound

[Properties]
  Formula: C6H13O9P
  Exact mass: 260.0297
  Mol weight: 260.14

This compound is alpha-D-Glucose 3-phosphate.
KEGG compound C03811

[Cross-references]
  PubChem: 6558
  NIKKAJI: J2.749.484F
